Participants:
- 1-(9Z-octadecenoyl)-sn-glycero-3-phosphoethanolamine [1-oleoyl-sn-glycero-3-phosphoethanolamine zwitterion]: CHEBI:74971; formula C23H46NO7P, charge 0; SMILES CCCCCCCC/C=C\CCCCCCCC(=O)OC[C@@H](O)COP(=O)([O-])OCC[NH3+]
- (9Z)-hexadecenoyl-CoA [palmitoleoyl-CoA(4−)]: CHEBI:61540; formula C37H60N7O17P3S, charge -4; SMILES CCCCCC/C=C\CCCCCCCC(=O)SCCNC(=O)CCNC(=O)[C@H](O)C(C)(C)COP(=O)([O-])OP(=O)([O-])OC[C@H]1O[C@@H](n2cnc3c(N)ncnc32)[C@H](O)[C@@H]1OP(=O)([O-])[O-]
- 1-(9Z)-octadecenoyl-2-(9Z)-hexadecenoyl-sn-glycero-3-phosphoethanolamine [1-oleoyl-2-palmitoleoyl-sn-glycero-3-phosphoethanolamine zwitterion]: CHEBI:78810; formula C39H74NO8P, charge 0; SMILES CCCCCC/C=C\CCCCCCCC(=O)O[C@H](COC(=O)CCCCCCC/C=C\CCCCCCCC)COP(=O)([O-])OCC[NH3+]
- CoA [coenzyme A(4−)]: CHEBI:57287; formula C21H32N7O16P3S, charge -4; SMILES CC(C)(COP(=O)([O-])OP(=O)([O-])OC[C@H]1O[C@@H](n2cnc3c(N)ncnc32)[C@H](O)[C@@H]1OP(=O)([O-])[O-])[C@@H](O)C(=O)NCCC(=O)NCCS
Reaction SMILES (left to right): CCCCCCCC/C=C\CCCCCCCC(=O)OC[C@@H](O)COP(=O)([O-])OCC[NH3+].CCCCCC/C=C\CCCCCCCC(=O)SCCNC(=O)CCNC(=O)[C@H](O)C(C)(C)COP(=O)([O-])OP(=O)([O-])OC[C@H]1O[C@@H](N2C=NC3=C2N=CN=C3N)[C@H](O)[C@@H]1OP(=O)([O-])[O-]>>CCCCCC/C=C\CCCCCCCC(=O)O[C@H](COC(=O)CCCCCCC/C=C\CCCCCCCC)COP(=O)([O-])OCC[NH3+].CC(C)(COP(=O)([O-])OP(=O)([O-])OC[C@H]1O[C@@H](N2C=NC3=C2N=CN=C3N)[C@H](O)[C@@H]1OP(=O)([O-])[O-])[C@@H](O)C(=O)NCCC(=O)NCCS
Status: approved, chemically balanced.

Enzymes curated in Swiss-Prot (1 proteins, 1 organisms):
- Saccharomyces cerevisiae (strain ATCC 204508 / S288c) (Baker's yeast): ALE1, Lysophospholipid acyltransferase (Q08548; physiological direction left-to-right; experimental; PMID:17652094)

Literature: PMID:17652094

These participants make up RHEA:42232: 1-(9Z-octadecenoyl)-sn-glycero-3-phosphoethanolamine + (9Z)-hexadecenoyl-CoA = 1-(9Z)-octadecenoyl-2-(9Z)-hexadecenoyl-sn-glycero-3-phosphoethanolamine + CoA
